CEP192-PLK4 complex
Organism: Homo sapiens
Complex Portal accession: CPX-1161

A protein complex essential for centriole biogenesis; temporarily part of the procentriole to which it recruits further proteins involved in procentriole formation. PLK4 is snatched away from CEP192 (O94986) by CEP152 forming CEP152-PLK4 complex (CPX-1160). Impairment of centriole duplication eventually leads to impaired spindle formation and mitosis which is linked to tumorigenesis.

Properties: PLK4 interacts with CEP192 through the CPB domain (also called cryptic polo box). Complex forms a loose 58mer around the outside of the growing procentriole.

Gene Ontology: procentriole (GO:0120098); procentriole replication complex (GO:0120099); centriole replication (GO:0007099)

Components:
- PLK4 (Serine/threonine-protein kinase PLK4, UniProt O00444)
- CEP192 (Centrosomal protein of 192 kDa, UniProt Q8TEP8)

PDB structures: 4N7Z
Evidence: physical interaction evidence used in manual assertion (ECO:0000353); intact:EBI-16111843